Reaction: Glycine-glycine-glutamine tripeptide + H2O = 2 glycine + L-glutamine
Not balanced or not checked.
Compounds:
- Glycine-glycine-glutamine tripeptide (MNXM1093069; biggM:glyglygln)
- H2O (WATER; mnx:WATER), H2O, charge 0, SMILES [H]O[H]
- glycine (MNXM29; chebi:57305), C2H5NO2, charge 0, SMILES [NH3+]CC(=O)[O-]
- L-glutamine (MNXM37; chebi:58359), C5H10N2O3, charge 0, SMILES NC(=O)CC[C@H]([NH3+])C(=O)[O-]

The same reaction in each source database:
- BiGG: L-Glutamine + 2 Glycine = H2O H2O + Glycine-glycine-glutamine tripeptide

Names: Aminopeptidase

Source identifiers: BiGG AMPEP17
MetaNetX MNXR154650
